RPL7L1 (ribosomal protein L7-like 1)
Signalling relations curated in SPIKE. Organism: Homo sapiens.

- Interacts with: ARRB2 (Y2H) [PMID 17145710, 17353931]; ARRB1 (Y2H) [PMID 17145710, 17353931]